Complex: PCGF5-RING1A complex
Species: Homo sapiens
Database: CORUM
Synonyms: PCGF5-RING1 complex
Functions: protein ubiquitination
Purification: coimmunoprecipitation; chromatography technology
Reference: PMID 26151332

Subunits (2):
- RING1 (ring finger protein 1): E3 ubiquitin-protein ligase RING1
- PCGF5 (polycomb group ring finger 5): Polycomb group RING finger protein 5
